Organism: Enterobacter sp. (strain 638)

Sub-pathway: chorismate from D-erythrose 4-phosphate and phosphoenolpyruvate
Step 2 of 7: 3-dehydroquinate synthase, gene aroB (Ent638_3802), UniProt A4WFH7, EC 4.2.3.4
  7-phospho-2-dehydro-3-deoxy-D-arabino-heptonate = 3-dehydroquinate + phosphate [RHEA:21968]
  Cofactors: Co(2+), Zn(2+), NAD(+)
  Location: Cytoplasm
  Evidence for the pathway: by sequence model
Step 3 of 7: 3-dehydroquinate dehydratase, gene aroQ (Ent638_3692), UniProt A4WF69, EC 4.2.1.10
  3-dehydroquinate = 3-dehydroshikimate + H2O [RHEA:21096]
  Function: Catalyzes a trans-dehydration via an enolate intermediate.
  Evidence for the pathway: by sequence model
Step 4 of 7: Shikimate dehydrogenase (NADP(+)), gene aroE (Ent638_3713), UniProt A4WF90, EC 1.1.1.25
  shikimate + NADP(+) = 3-dehydroshikimate + NADPH + H(+) [RHEA:17737]
  Function: Involved in the biosynthesis of the chorismate, which leads to the biosynthesis of aromatic amino acids. Catalyzes the reversible NADPH linked reduction of 3-dehydroshikimate (DHSA) to yield shikimate (SA).
  Evidence for the pathway: by sequence model
Step 5 of 7: Shikimate kinase 1, gene aroK (Ent638_3803), UniProt A4WFH8, EC 2.7.1.71
  shikimate + ATP = 3-phosphoshikimate + ADP + H(+) [RHEA:13121]
  Cofactors: Mg(2+)
  Location: Cytoplasm
  Function: Catalyzes the specific phosphorylation of the 3-hydroxyl group of shikimic acid using ATP as a cosubstrate.
  Evidence for the pathway: by sequence model
Step 5 of 7: Shikimate kinase 2, gene aroL (Ent638_0859), UniProt A4W763, EC 2.7.1.71
  shikimate + ATP = 3-phosphoshikimate + ADP + H(+) [RHEA:13121]
  Cofactors: Mg(2+)
  Location: Cytoplasm
  Evidence for the pathway: by sequence model
Step 6 of 7: 3-phosphoshikimate 1-carboxyvinyltransferase, gene aroA (Ent638_1428), UniProt A4W8S8, EC 2.5.1.19
  3-phosphoshikimate + phosphoenolpyruvate => 5-O-(1-carboxyvinyl)-3-phosphoshikimate + phosphate [RHEA:21256]
  Location: Cytoplasm
  Evidence for the pathway: by sequence model
Step 7 of 7: Chorismate synthase, gene aroC (Ent638_2877), UniProt A4WCW2, EC 4.2.3.5
  5-O-(1-carboxyvinyl)-3-phosphoshikimate = chorismate + phosphate [RHEA:21020]
  Cofactors: FMNH2
  Function: Catalyzes the anti-1,4-elimination of the C-3 phosphate and the C-6 proR hydrogen from 5-enolpyruvylshikimate-3-phosphate (EPSP) to yield chorismate, which is the branch point compound that serves as the starting substrate for the three terminal pathways of aromatic amino acid biosynthesis. This reaction introduces a second double bond into the aromatic ring system.
  Evidence for the pathway: by sequence model

Pathway: chorismate biosynthesis (metabolic intermediate biosynthesis) in Enterobacter sp. (strain 638).
